Pathway figure: Proposed biosynthetic pathway for the production of terminally sialylated proteins in the periplasm of E
Paper: An Engineered Pathway for Production of Terminally Sialylated N-glycoproteins in the Periplasm of Escherichia coli. Jing Zhu, et al. Front Bioeng Biotechnol. 2020;8:313. PMC7174548, F1

Caption: The proposed biosynthetic pathway for the production of terminally sialylated proteins in the periplasm of E. coli, and associated plasmid constructs. Synthesis of CMP-Neu5Ac is achieved by the sub-pathway constructed with overexpressed neuBCA genes from C. jejuni (1). Synthesis of the pentasaccharide LLOs Gal-β-1,4-GlcNAc-β-1,3-Gal-β-1,3-GlcNAc-β-pp-undecaprenol and Neu5Ac-α-2,6-Gal-β-1,4-GlcNAc-β -1,3-Gal-β-1,3-GlcNAc- is achieved by the sub-pathway constructed with GlcNAc-1-phosphate glycosyltransferase (WecA) enzyme (2), glycosyltransferases (LsgCDEF) (3), and the α-2,6-STase (pl-ST6) enzyme (4). The sialylated glycan is flipped by PglK (or Wzx) flipases from the cytoplasmic to the periplasmic side of the membrane (5). The final modification of the target protein with the synthesized glycan is achieved by PglB (6).
